IL36A: innate immunity interactions
Curated in InnateDB. Organism: Homo sapiens.

IL36A physically associates with IL1RAP (physical association). fluorescence technology, T cell, T-lymphocyte cell line, PMID 14734551
IL36A physically associates with IL1RL2 (physical association). fluorescence technology, T cell, T-lymphocyte cell line, PMID 14734551